One subsystem of Sco-GEM, a genome-scale metabolic model of Streptomyces coelicolor A3(2): 2 reactions and 1 gene.
The model file names no subsystems; reactions are grouped by the subsystem or pathway that their identifiers have in BiGG, VMH, KEGG or MetaCyc, so a group may be only a fragment of its pathway.

1. octalin synthase, EC 4.1.99.16
   (1E,4S,5E,7R)-Germacra-1(10),5-dien-11-ol -> Acetone + (8S,9S,10S)-8,10-dimethyl-1-octalin  (cytoplasm)
   Genes: SCO6073
   Rhea 30462; MetaNetX MNXR122841

2. geosmin synthase, EC 4.1.99.16
   (8S,9S,10S)-8,10-dimethyl-1-octalin + H2O -> Geosmin  (cytoplasm)
   Genes: SCO6073
   Rhea 30458; MetaNetX MNXR122842

Subsystem: geosmin biosynthesis